ATP5L: innate immunity interactions
Curated in InnateDB. Organism: Homo sapiens.

ADRB2 interacts with ATP5L (physical association). affinity chromatography technology, epithelial cell, embryonic kidney cell line, PMID 23798571
ATP5L interacts with CDK2 (physical association). coimmunoprecipitation, embryonic stem cell line, PMID 21319273; affinity chromatography technology, PMID 21319273